primosomal protein N' replication factor Y (priA, PA5050)

Organism: Pseudomonas aeruginosa PAO1
General function: DNA replication, response to gamma radiation, DNA replication initiation, DNA recombination, double-strand break repair, response to antibiotic
Specific function: DNA binding, nucleic acid binding, ATP binding